Branchio-oto-renal syndrome
KEGG disease H00453
Also called: BOR syndrome
Category: Congenital malformation

Branchio-oto-renal (BOR) syndrome and Branchiootic (BO) syndrome show overlapping phenotypes of bilateral conductive hearing loss, branchial defects, and facial abnormalities. Individuals with BOR syndrome have renal anomalies as well. Mutations in the EYA1 or its transcription cofactor SIX1 and SIX5 are responsible for the diseases.

## Genes
* (BOR1/BO1) EYA1 (EYA transcriptional coactivator and phosphatase 1)
* (BOR2) SIX5 (SIX homeobox 5)
* (BO3) SIX1 (SIX homeobox 1)

## Subgroups
* Branchio-otic syndrome

## Classification
* Human diseases in ICD-11 classification > 20 Developmental anomalies > Multiple developmental anomalies or syndromes > LD2F  Syndromes with multiple structural anomalies, without predominant body system involvement

## Cross-references
* ICD-11: LD2F.1Y
* MeSH: D019280
* OMIM: 113650 602588 610896 608389

## References
* Dallapiccola B and Mingarelli R. Otofaciocervical syndrome: a sporadic patient supports splitting from the branchio-oto-renal syndrome. J Med Genet 32:816-8 (1995) PMID:8558563
* Rickard S et al. Oto-facio-cervical (OFC) syndrome is a contiguous gene deletion syndrome involving EYA1: molecular analysis confirms allelism with BOR syndrome and further narrows the Duane syndrome critical region to 1 cM. Hum Genet 108:398-403 (2001) doi:10.1007/s004390100495
* Sanggaard KM et al. Branchio-oto-renal syndrome: detection of EYA1 and SIX1 mutations in five out of six Danish families by combining linkage, MLPA and sequencing analyses. Eur J Hum Genet 15:1121-31 (2007) PMID:17637804 [EYA1, SIX1]
* Hoskins BE et al. Transcription factor SIX5 is mutated in patients with branchio-oto-renal syndrome. Am J Hum Genet 80:800-4 (2007) PMID:17357085 [SIX5]
* Ruf RG et al. SIX1 mutations cause branchio-oto-renal syndrome by disruption of EYA1-SIX1-DNA complexes. Proc Natl Acad Sci U S A 101:8090-5 (2004) PMID:15141091 [SIX1]
